ADRA2B (Homo sapiens): relations recorded in Comparative Toxicogenomics Database
Gene-to-gene relations here were derived automatically, often by joining two papers through a shared chemical. They need not mean that one gene acts on the other.

ADRA2B changes the state of ALG2 [PMID 18997320, 20030735]; ALOX5 [PMID 7577949, 20030735]; ALPP [PMID 16815919, 20030735]; ANXA5 [PMID 11578147, 16076491, 20030735]; AOC1 [PMID 12072962, 20030735]; BID [PMID 19284563, 20030735]; CACNA1C [PMID 17680988]; CALM1 [PMID 15381065, 15628869, 20030735]; CAPN1 [PMID 20030735, 31398423]; CASR [PMID 20030735]; CDK5R1 [PMID 18242949, 20030735]; CP [PMID 17242517, 20030735]; CREB1 [PMID 17680988]; F8 [PMID 11513607, 20030735]; GABBR1 [PMID 15627515, 20030735]; GABBR2 [PMID 15627515, 20030735]; GAST [PMID 9277405, 20030735]; IL1B [PMID 20030735, 21320518]; IL2 [PMID 20030735, 21320518]; ITGB1BP2 [PMID 20030735, 23184943]; ITIH1 [PMID 16768462, 20030735]; ITIH2 [PMID 16768462, 20030735]; MAPK1 [PMID 17680988]; MAPK3 [PMID 17680988]; MARCO [PMID 18836211, 20030735].
ADRA2B changes the state of MGP [PMID 18369157, 20030735]; MMP2 [PMID 20030735, 22314268]; MMP9 [PMID 20030735, 22314268]; OCLN [PMID 11054866, 20030735]; PCDH19 [PMID 18469813, 20030735]; PRL [PMID 6197504, 20030735]; PRLR [PMID 6197504, 20030735]; PTK2 [PMID 10640419, 11054866, 20030735, 29803841]; RYR1 [PMID 15381065, 15628869, 20030735]; S100A13 [PMID 16766622, 20030735]; S100A2 [PMID 17239974, 20030735]; S100A8 [PMID 17050004, 20030735]; S100A9 [PMID 17050004, 20030735]; SOD1 [PMID 20030735]; SUGT1 [PMID 20030735, 23184943]; TJP1 [PMID 11054866, 20030735]; TNFAIP6 [PMID 16768462, 20030735]; TNNC1 [PMID 18212018, 20030735]; UMOD [PMID 20030735, 35263610]; WNT5A [PMID 20030735, 24658506].
ADRA2B controls expression of CCND1 [PMID 17680988].
ADRA2B controls production of Ca ++ [PMID 20030735].
ADRA2B has its state changed by CALY [PMID 20030735, 30753204]; CHRNA7 [PMID 17498763, 20030735]; NPPB [PMID 16333235, 20030735, 20339970]; SLC22A3 [PMID 20030735, 20858707]; SLC29A4 [PMID 20030735, 20858707]; VDR [PMID 20030735, 27450565].
ADRA2B is affected by (R)-adrenaline [PMID 20030735]; (R)-noradrenaline [PMID 20030735]; 2-methoxyidazoxan; Arsenic Trioxide [PMID 19128835]; Clonidine; Licochalcone B [PMID 33647349]; N-methyl-4-phenylpyridinium [PMID 24810058]; Resveratrol [PMID 23557933]; S-(1,2-dichlorovinyl)-L-cysteine [PMID 35811015]; Xylometazoline [PMID 20030735]; aflatoxin B1 [PMID 27153756]; aristolochic acid A [PMID 33212167]; benzo[a]pyrene [PMID 20064835]; bis(2-ethylhexyl) phthalate [PMID 31163220]; bisphenol A [PMID 27685785]; butanal [PMID 26079696]; cadmium atom [PMID 23369406]; lipopolysaccharide [PMID 35811015]; oxymetazoline [PMID 20030735]; paracetamol [PMID 22230336]; pentanal [PMID 26079696]; sodium arsenite [PMID 34032870]; sunitinib [PMID 31533062]; triclosan [PMID 30510588]; valproic acid [PMID 29154799].